p-Aminohippuric Acid
organism not stated, Comparative Toxicogenomics Database, MeSH D010130

Interactions in context:
- Donepezil inhibits the reaction [SLC22A8 protein results in increased uptake of p-Aminohippuric Acid] (PMID 20924140)
- Hydrochlorothiazide inhibits the reaction [SLC22A8 protein results in increased uptake of p-Aminohippuric Acid] (PMID 20924140)
- Metoprolol inhibits the reaction [SLC22A8 protein results in increased uptake of p-Aminohippuric Acid] (PMID 20924140)
- Ranitidine inhibits the reaction [SLC22A8 protein results in increased uptake of p-Aminohippuric Acid] (PMID 20924140)
- SLC22A8 protein results in increased uptake of p-Aminohippuric Acid (PMID 20924140)
